Participants:
- N-hexadecanoyl-1-(9Z-octadecenoyl)-sn-glycero-3-phosphoethanolamine [N-palmitoyl-1-oleoyl-sn-glycero-3-phosphoethanolamine(1−)]: CHEBI:85217; formula C39H75NO8P, charge -1; SMILES CCCCCCCC/C=C\CCCCCCCC(=O)OC[C@@H](O)COP(=O)([O-])OCCNC(=O)CCCCCCCCCCCCCCC
- H2O [water]: CHEBI:15377; formula H2O, charge 0; SMILES O
- N-hexadecanoylethanolamine [palmitoyl ethanolamide]: CHEBI:71464; formula C18H37NO2, charge 0; SMILES CCCCCCCCCCCCCCCC(=O)NCCO
- 1-(9Z-octadecenoyl)-sn-glycero-3-phosphate [1-oleoyl-sn-glycero-3-phosphate(2−)]: CHEBI:74544; formula C21H39O7P, charge -2; SMILES CCCCCCCC/C=C\CCCCCCCC(=O)OC[C@@H](O)COP(=O)([O-])[O-]
- H(+) [hydron]: CHEBI:15378; formula H, charge 1; SMILES [H+]
Reaction SMILES (left to right): CCCCCCCC/C=C\CCCCCCCC(=O)OC[C@@H](O)COP(=O)([O-])OCCNC(=O)CCCCCCCCCCCCCCC.[H]O[H]>>CCCCCCCCCCCCCCCC(=O)NCCO.CCCCCCCC/C=C\CCCCCCCC(=O)OC[C@@H](O)COP(=O)([O-])[O-].[H+]
Status: approved, chemically balanced.

Enzymes curated in Swiss-Prot (5 proteins, 3 organisms):
- Homo sapiens (Human): GDPD3, Lysophospholipase D GDPD3 (Q7L5L3; physiological direction left-to-right; experimental; PMID:27637550); GDPD1, Lysophospholipase D GDPD1 (Q8N9F7; physiological direction left-to-right; experimental; PMID:27637550)
- Mus musculus (Mouse): Gdpd3, Lysophospholipase D GDPD3 (Q99LY2; physiological direction left-to-right; experimental; PMID:27637550); Gdpd1, Lysophospholipase D GDPD1 (Q9CRY7; physiological direction left-to-right; experimental; PMID:25596343, PMID:27637550)
- Rattus norvegicus (Rat): Gdpd1, Lysophospholipase D GDPD1 (Q0VGK4; physiological direction left-to-right; by similarity)

Literature: PMID:25596343, PMID:27637550

These participants make up RHEA:53168: N-hexadecanoyl-1-(9Z-octadecenoyl)-sn-glycero-3-phosphoethanolamine + H2O = N-hexadecanoylethanolamine + 1-(9Z-octadecenoyl)-sn-glycero-3-phosphate + H(+)
Specific form of: N,1-diacyl-sn-glycero-3-phosphoethanolamine + H2O = an N-acylethanolamine + a 1-acyl-sn-glycero-3-phosphate + H(+) (RHEA:53164)
